HK3 (Homo sapiens): relations recorded in Recon X
The pairs below are inferred automatically from reactions and complexes. Any citations are for those, not for the pair itself.

HK3 catalyses a step that follows the step catalysed by GANC [PMID 7018580, 12370436, 21072205]; GBA1 [PMID 15982918, 21072205]; MAN2C1; PGGHG; PYGB [PMID 3346228]; PYGL [PMID 3346228]; PYGM [PMID 3346228]; SLC2A1 [PMID 1701966, 1756912, 1871135, 1918382, 2182619, 2656669 and 55 more]; SLC2A10 [PMID 1701966, 1756912, 1871135, 1918382, 2182619, 2656669 and 54 more]; SLC2A11 [PMID 1634504, 1695905, 1701966, 2182619, 2656669, 3103217 and 26 more]; SLC2A12 [PMID 1701966, 1756912, 1871135, 1918382, 2182619, 2656669 and 54 more]; SLC2A14 [PMID 1701966, 1756912, 1871135, 1918382, 2182619, 2656669 and 54 more]; SLC2A2 [PMID 1634504, 1695905, 1701966, 1756912, 1871135, 1918382 and 57 more]; SLC2A3 [PMID 1701966, 1756912, 1871135, 1918382, 2182619, 2656669 and 54 more]; SLC2A4 [PMID 1701966, 1756912, 1871135, 1918382, 2182619, 2656669 and 54 more]; SLC2A5 [PMID 1634504, 1695905, 1701966, 2182619, 3399500, 8419132 and 9 more]; SLC2A6 [PMID 1701966, 1756912, 1871135, 1918382, 2182619, 2656669 and 54 more]; SLC2A7 [PMID 1634504, 1695905, 1701966, 2182619, 2656669, 3103217 and 26 more]; SLC2A8 [PMID 1634504, 1695905, 1701966, 1756912, 1871135, 1918382 and 57 more]; SLC2A9 [PMID 1701966, 2182619, 2656669, 3103217, 3170580, 3399500 and 23 more]; SLC5A1 [PMID 1415574, 1871135, 2490366, 7150652, 8063771, 8325892 and 17 more]; SLC5A10 [PMID 1372904, 1415574, 7537337, 7789985, 8282810, 11133510 and 3 more]; SLC5A12 [PMID 1372904, 1415574, 7537337, 7789985, 8282810, 11133510 and 3 more]; SLC5A2 [PMID 1372904, 1415574, 1871135, 7150652, 7537337, 7789985 and 17 more]; SLC5A3 [PMID 1372904, 1415574, 7537337, 7789985, 8282810, 11133510 and 3 more].
HK3 catalyses a step that follows the step catalysed by SLC5A9 [PMID 1372904, 1415574, 1871135, 7150652, 7537337, 7789985 and 17 more]; SORD [PMID 14965227].
HK3 catalyses a step that precedes the step catalysed by ALDH5A1 [PMID 4276999, 11945275]; G6PD [PMID 1871135, 4382012, 5666113, 7150652, 8119488, 8325892 and 10 more]; GFPT1 [PMID 1460020, 10198162, 11842094]; GFPT2 [PMID 1460020, 10198162, 11842094]; GNPDA1 [PMID 9714720]; GNPDA2 [PMID 9714720]; GNPNAT1; GPI [PMID 2241164, 8530082, 19064002]; ISYNA1 [PMID 12941308, 15024000, 21072205]; KIAA0319 [PMID 4276999, 11945275]; MPI; NANS [PMID 10749855]; PFKFB1; PFKFB2; PFKFB3; PFKFB4; PFKL; PFKM; PFKP; PGM1 [PMID 1871135, 2533352, 4829444, 7150652, 7902568, 8325892 and 9 more]; PGM2 [PMID 2533352, 4829444, 21072205]; PMM1; TALDO1; TKT; TKTL2.
HK3 controls consumption of D-fructose; D-glucopyranose [PMID 21072205]; D-glucosamine; D-mannose.
HK3 controls production of D-fructose 6-phosphate(2-); D-glucopyranose 6-phosphate(2-); D-glucosamine 6-phosphate; D-mannose 6-phosphate.